The DEP analysis from the glutathione transferase activity pathway in the comparison of (A) CM-28-ck/CM-28 and (B) CM-28/CCR-28
iTRAQ-based quantitative analysis reveals proteomic changes in Chinese cabbage (Brassica rapa L.) in response to Plasmodiophora brassicae infection. Mei Lan, et al. Sci Rep. 2019;9:12058. PMC6700187, F6

The DEP analysis from the glutathione transferase activity pathway in the comparison of (A) CM-28-ck/CM-28 and (B) CM-28/CCR-28. Green represents the number of DEPs in the comparison, and “is a” represents a containment relationship.
